Ortholog: adaptin ear-binding coat-associated protein 1/2
KEGG ortholog K20069
Symbol: NECAP1_2

Diseases:
Early infantile epileptic encephalopathy (H00606)

Functional classification:
KEGG Orthology (KO) > Brite Hierarchies > Protein families: genetic information processing > Membrane trafficking
Membrane trafficking > Endocytosis > Clathrin-mediated endocytosis > Others

Genes in model organisms:
Homo sapiens (human): NECAP1, NECAP2
Mus musculus (house mouse): Necap2, Necap1
Drosophila melanogaster (fruit fly): CG9132
Caenorhabditis elegans (nematode): ncap-1
Arabidopsis thaliana (thale cress): ABCI18, AT3G58600
Rattus norvegicus (rat): Necap2, Necap1
Danio rerio (zebrafish): necap1, necap2
Oryza sativa japonica (Japanese rice): 4326643

References:
Ritter B et al. Identification of a family of endocytic proteins that define a new alpha-adaptin ear-binding motif. EMBO Rep 4:1089-95 (2003) doi:10.1038/sj.embor.embor7400004
